N-glycan degradation in Thermothelomyces thermophilus (Myceliophthora thermophila)

Class: Glycan metabolism

Member: Beta-mannosidase B, gene man9, UniProt I2C092, EC 3.2.1.25
  Hydrolysis of terminal, non-reducing beta-D-mannose residues in beta-D-mannosides.
  Location: Secreted
  Function: Exoglycosidase that cleaves the single beta-linked mannose residue from the non-reducing end of beta-mannosidic oligosaccharides of various complexity and length. Prefers mannobiose over mannotriose. Is also severely restricted by galactosyl substitutions at the +1 subsite (By similarity). Has no activity against polymeric mannan.
